3-methylorsellinoyl-[pks] (cpd48489) in ModelSEED biochemistry

formula C23H34N3O11PR2S, charge 0; SMILES *[NH2+][C@@H](COP(=O)([O-])OCC(C)(C)[C@@H](O)C(=O)NCCC(=O)NCCSC(=O)c1c(C)cc(O)c(C)c1O)C(*)=O

Synonyms: a 3-methylorsellinyl-[polyketide synthase]

MetaCyc 3-methylorsellinoyl-PKS

Formed in:
- S-Adenosyl-L-methionine + Acetyl-CoA + 2 H+ + 3 Malonyl-CoA + Polyketide-ACP-Proteins <=> H2O + 4 CoA + 3 CO2 + S-Adenosyl-homocysteine + 3-methylorsellinoyl-[pks] (rxn60444)
Consumed in:
- H2O + 2 3-methylorsellinoyl-[pks] <=> H+ + 2 Polyketide-ACP-Proteins + 4-O-demethylbarbatate (rxn57817)